Type: synthetic organic

Targets:
- fatty acid binding protein 1 [Fabp1] (inhibitor, inhibition; pKi 5.1; mouse; PMID 19754198)
- fatty acid binding protein 4 [Fabp4] (inhibitor, inhibition; pKi 6.2; mouse; PMID 19754198)

Ligand: HTS01037